Organism: Homo sapiens
Source: PhosphoSitePlus regulatory sites

Modified sites with a known effect (1):
- S727 phosphorylation: SAHYGGPsPEKKAKS | domain RecQ5 | process: cell cycle regulation | PMID 28575661

Protein: RECQL5 (RecQ like helicase 5)
Protein type: DNA repair, damage; EC 3.6.4.12; Helicase
UniProt: O94762
